Automatic matches of the figure's words to Homo sapiens gene names (unchecked): BACE1, ADAM10, BAX, GSK3B
Automatic matches of the figure's words to Mus musculus gene names (unchecked): Bace1, Adam10, Bax

Caption: Potential mechanisms of miR-23b-3p inhibition of cell apoptosis and tau phosphorylation via repression of the GSK-3β signaling pathway in ADmiR-23b-3p ameliorates cognitive dysfunction in AD against tau hyperphosphorylation and neuronal apoptosis via directly targeting GSK-3β-mediated p-tau/Bax/caspase-3 pathways. In addition, miR-23b-3p reduces Aβ production, possibly via regulating the GSK-3β-associated nonamyloidogenic pathway. 3′ UTR, 3′untranslated region; Aβ, amyloid-β peptides; ADAM10, disintegrin and metalloprotease 10; BACE1, beta-site APP cleaving enzyme 1; Bax, BCL2-associated X protein; GSK-3β, glycogen synthase kinase-3β.
Paper: miR-23b-3p rescues cognition in Alzheimer’s disease by reducing tau phosphorylation and apoptosis via GSK-3β signaling pathways. Hailun Jiang, et al. Mol Ther Nucleic Acids. 2022 Jun 14;28:539-557. PMC9092887, F10
Pathway figure: miR-23b-3p rescues cognition in Alzheimer’s disease by reducing tau phosphorylation and apoptosis via GSK-3B signaling pathways
